Reaction: GDP (MNXM1103285) + 1,2-alpha-D-Mannosylheteroglycan (MNXM14177) = GDP-alpha-D-mannose (MNXM1104188) + heteroglycan (MNXM7418)
Not balanced or not checked.
Compounds:
- GDP (MNXM1103285; chebi:58189), C10H12N5O11P2, charge -3, SMILES NC1=NC2=C(N=CN2[C@@H]2O[C@H](COP(=O)([O-])OP(=O)([O-])[O-])[C@@H](O)[C@H]2O)C(=O)N1
- 1,2-alpha-D-Mannosylheteroglycan (MNXM14177; chebi:509)
- GDP-alpha-D-mannose (MNXM1104188; chebi:57527), C16H23N5O16P2, charge -2, SMILES NC1=NC2=C(N=CN2[C@@H]2O[C@H](COP(=O)([O-])OP(=O)([O-])O[C@H]3O[C@H](CO)[C@@H](O)[C@H](O)[C@@H]3O)[C@@H](O)[C@H]2O)C(=O)N1
- heteroglycan (MNXM7418; chebi:16966)

The same reaction in each source database:
- KEGG: GDP-mannose + Heteroglycan <=> GDP + 2-alpha-D-Mannosylheteroglycan
- MetaCyc: GDP-alpha-D-mannose + heteroglycan = GDP + 2-(alpha-D-mannosyl)-heteroglycan
- ModelSEED: GDP-mannose + Heteroglycan = GDP + 2-alpha-D-Mannosylheteroglycan
- ModelSEED: GDP-mannose + Heteroglycans = GDP + 2-Alpha-Mannosyl-Heteroglycans

Names: GDP-mannose:heteroglycan 2-alpha-D-mannosyltransferase; GDPmannose:heteroglycan 2-(or 3-)-alpha-D-mannosyltransferase; R03768; GDP mannose alpha-mannosyltransferase; 2.4.1.48-RXN.c; GDP-mannose:heteroglycan 2-(or 3-)-alpha-D-mannosyltransferase; guanosine diphosphomannose-heteroglycan alpha-mannosyltransferase; heteroglycan alpha-mannosyltransferase
EC numbers: 2.4.1.48 (heteroglycan alpha-mannosyltransferase)
Source identifiers: KEGG R03768, MetaCyc 2.4.1.48-RXN, ModelSEED rxn06479, ModelSEED rxn17603
MetaNetX MNXR148345
